FCGR1CP (Homo sapiens): relations recorded in Comparative Toxicogenomics Database

FCGR1CP is affected by S-(1,2-dichlorovinyl)-L-cysteine [PMID 35811015]; amphotericin B [PMID 28534445]; benzo[a]pyrene [PMID 27901495]; lipopolysaccharide [PMID 35811015].